Reaction: Petroselaidic acid (MNXM1094072) [side 1] = Petroselaidic acid (MNXM1094072) [side 2]
Mass and charge balanced. Transport between compartments.
Compounds:
- Petroselaidic acid (MNXM1094072; biggM:ptsla)

The same reaction in each source database:
- BiGG: Petroselaidic acid [model boundary] = Petroselaidic acid [extracellular]
- BiGG: Petroselaidic acid [periplasm] = Petroselaidic acid [extracellular]

Names: Petroselaidic acid exchange; 6E Octadec 6 enoic acid transport via facilitated irreversible diffusion extracellular to periplasm

Source identifiers: BiGG EX_ptsla_e, BiGG PTSLAtexi
MetaNetX MNXR157075
